# PTK6
Type: protein
Organism: Homo sapiens
Identifier: Q13882
Protein name: Protein-tyrosine kinase 6

Curated causal relations that act on it:
1. PTK6 (Protein-tyrosine kinase 6) up-regulates PTK6 by phosphorylation at Tyr342 (RLIKEDVyLSHDHNI).
  Evidence (PMID 12121988; Homo sapiens, breast cancer cell): Autophosphorylation increases enzyme activity of wild-type brk but not of a y342a mutant form of brk.
2. PTK6 (Protein-tyrosine kinase 6) up-regulates the activity of PTK6 by phosphorylation at Tyr447 (RLSSFTSyENPT).
  Evidence (PMID 12121988; Homo sapiens): Mutation of a C-terminal tyrosine (Tyr-447) increases enzyme activity and SH2 domain accessibility, consistent with a role for this residue in autoinhibition.   These results suggest that the Y447F and W44A mutations disrupt the normal intramolecular regulation of Brk and increase the catalytic activity of Brk.
3. PTEN (Phosphatidylinositol 3,4,5-trisphosphate 3-phosphatase and dual-specificity protein phosphatase PTEN) down-regulates the activity of PTK6 by dephosphorylation at Tyr342 (RLIKEDVyLSHDHNI).
  Evidence (PMID 29142193; in vitro): PTEN inhibits PTK6 activity and downstream signaling in prostate cancer cells. Using an in vitro phosphatase assay, we observed that PTEN was able to dephosphorylate PTK6 at tyrosine residue 342 in a dose dependent manner.
4. PTPN1 (Tyrosine-protein phosphatase non-receptor type 1) down-regulates the activity of PTK6 by dephosphorylation at Tyr342 (RLIKEDVyLSHDHNI).
  Evidence (PMID 29142193; Homo sapiens): Using a variety of PTEN mutant constructs, we show that protein phosphatase activity of PTEN targets PTK6, with efficiency similar to PTP1B, a phosphatase that directly dephosphorylates PTK6 Y342.